HrcA regulon
Saccharomonospora viridis DSM 43017, RegPrecise 3

Biological process: Heat shock response
Effector: Heat shock
Regulator family: HrcA
Regulator locus tag: Svir_13540
Regulog: HrcA - Frankineae/Propionibacterineae/Pseudonocardiaceae
Regulator type: Transcription factor
Regulation mode: repressor
Size: 4 genes in 3 operons
Method: comparative genomics reconstruction; positions are relative to the first gene's start codon

Regulated operons:
- groL2. Sites: CTTGCACTCTCACCCTGAGAGTGCTAA at -203 (score 6.6); TTGGCACTCGGCACCGTCGAGTGCTAG at -168 (score 6.9). Genes: groL2 (Svir_34390): Heat shock protein 60 family chaperone GroEL.
- COG2331. Site: TTAGCACTCTCGGCAATCGAGTGCCAG at -72 (score 6.6). Genes: COG2331 (Svir_32690): Conserved hypothetical protein.
- groS-groL. Site: CTAGCACTCAGCTGGCTAGAGTGCTAA at -133 (score 6.6). Genes: groS (Svir_04660): Heat shock protein 60 family co-chaperone GroES; groL (Svir_04670): Heat shock protein 60 family chaperone GroEL.
